MNXR192844: [methyl-Co(III) quaternary-amine-specific corrinoid protein]--tetrahydrofolate methyltransferase

Reaction: a 5-methyltetrahydrofolate + a [Co(I) quaternary-amine-specific corrinoid protein] = a [methyl-Co(III) quaternary-amine-specific corrinoid protein] + a tetrahydrofolate
Not balanced or not checked.
Compounds:
- a 5-methyltetrahydrofolate (MNXM1101162; metacycM:5-METHYL-THF-GLU-N), C20H23N7O5*, charge -1, SMILES [*]C(=O)CC[C@H](NC(=O)C1=CC=C(NC[C@H]2CNC3=C(C(=O)NC(N)=N3)N2C)C=C1)C(=O)[O-]
- a [Co(I) quaternary-amine-specific corrinoid protein] (MNXM1134243; metacycM:CoI-MtpC-Proteins), C54H79CoN14O9*2, charge 0, SMILES [*]N[C@@H](CC1=CNC=[N+]1[Co-4]123N4C5=C(C)C6=[N+]1C(=CC1=[N+]2C(=C(C)C2=[N+]3[C@@](C)([C@H]4[C@H](CC(N)=O)[C@@]5(C)CCC(=O)NC[C@@H](C)O)[C@@](C)(CC(N)=O)[C@@H]2CCC(N)=O)[C@@](C)(CC(N)=O)[C@@H]1CCC(N)=O)C(C)(C)[C@@H]6CCC(N)=O)C([*])=O
- a [methyl-Co(III) quaternary-amine-specific corrinoid protein] (MNXM1134515; metacycM:Methylated-MtpC-Proteins), C55H82CoN14O9*2, charge 1, SMILES [*]N[C@@H](CC1=CNC=[N+]1[Co-3]123(C)N4C5=C(C)C6=[N+]1C(=CC1=[N+]2C(=C(C)C2=[N+]3[C@@](C)([C@H]4[C@H](CC(N)=O)[C@@]5(C)CCC(=O)NC[C@@H](C)O)[C@@](C)(CC(N)=O)[C@@H]2CCC(N)=O)[C@@](C)(CC(N)=O)[C@@H]1CCC(N)=O)C(C)(C)[C@@H]6CCC(N)=O)C([*])=O
- a tetrahydrofolate (MNXM13027; metacycM:THF-GLU-N), C19H21N7O5*, charge -1, SMILES [*]C(=O)CC[C@H](NC(=O)C1=CC=C(NC[C@H]2CNC3=C(N2)C(=O)NC(N)=N3)C=C1)C(=O)[O-]
EC numbers: 2.1.1.389 ([methyl-Co(III) quaternary-amine-specific corrinoid protein]--tetrahydrofolate methyltransferase)

The same reaction in each source database:
- MetaCyc RXN-21063: a [methyl-Co(III) quaternary-amine-specific corrinoid protein] + a tetrahydrofolate => a 5-methyltetrahydrofolate + a [Co(I) quaternary-amine-specific corrinoid protein] + H+
